A drug group

Class
- Antidiabetic agent

This drug group is Insulin preparation.
KEGG drug group DG01636

Members
- Human insulin
- D03230  Insulin human (USP/INN); Insulin human (genetical recombination) (JP18); Insulin human (biosynthesis) (JAN); Insulin human (synthesis) (JAN)  <JP/US>
- D04541  Insulin human, isophane (USP)
- D04542  Insulin human zinc (USP)
- D04543  Insulin human zinc, extended (USP)
- D04547  Insulin, isophane (USP); Isophane insulin (aqueous suspension) (JAN)  <JP>
- D04550  Insulin zinc, prompt (USP)
- D04551  Insulin zinc (USP)
- D05622  Proinsulin human (USAN)
- D08080  Insulin injection, biphasic isophane (BAN); Biphasic isophane insuline human (genetical recombination) injectable aqueous suspension (JP18)  <JP>
- Insulin analog, fast-acting
- D04477  Insulin lispro (USP/INN); Insulin lispro (genetical recombination) (JAN); Insulin lispro (genetical recombination) [Insulin lispro Biosimilar 1] (JAN)  <JP/US>
- D04475  Insulin aspart (USP/INN); Insulin aspart (genetical recombination) (JP18); Insulin aspart (genetical recombination) [Insulin aspart biosimilar 1] (JAN)  <JP/US>
- D04540  Insulin glulisine (USAN/INN); Insulin glulisine (genetical recombination) (JAN)  <JP/US>
- Insulin analog, long-acting
- D03250  Insulin glargine (USAN/INN); Insulin glargine (genetical recombination) (JP18); Insulin glargine (genetical recombination) [Insulin glargin biosimilar 1] (JAN); Insulin glargine (genetical recombination) [Insulin glargin biosimilar 2] (JAN)  <JP/US>
- D04539  Insulin detemir (USAN/INN); Insulin detemir (genetical recombination) (JAN)  <JP/US>
- D09727  Insulin degludec (USAN/INN); Insulin degludec (genetical recombination) (JAN)  <JP/US>
- D12358  Insulin icodec (USAN/INN); Insulin icodec (genetical recombination) (JAN)  <JP>
- D10473  Insulin peglispro (USAN/INN)
- D13028  Insulin efsitora alfa (INN); Insulin efsitora alfa (genetical recombination) (JAN)
- D00085  Insulin (JAN/USP)
- D10570  Insulin degludec (genetical recombination) and insulin aspart (genetical recombination)  <JP>
- Combination of insulin analog and GLP-1 receptor agonist
- D11034  Insulin glargine and lixisenatide  <JP/US>
- D11567  Insulin degludec and liraglutide  <JP/US>
